Vitamin D metabolism pathway
Vitamin D and Cardiovascular Disease: The “Good”, the “Bad”, and the “Unknown”. Domenico Mario Giamundo, et al. Rev Cardiovasc Med. 2025 Oct;26(10). PMC12593739, F1

Vitamin D metabolism pathway. Vitamin D metabolism begins with its production in the skin (under ultraviolet B (UVB) light, as cholecalciferol or Vitamin D3) or its intake from food (as cholecalciferol, Vitamin D3, or ergocalciferol, Vitamin D2). After absorption, Vitamin D binds to a transport protein (DBP) and travels to the liver. There, it is converted into calcidiol [25(OH)D3], the storage form, by the enzyme 25-hydroxylase. In the kidneys, calcidiol is converted into calcitriol [1,25(OH)2D3], the active form, through 1α-hydroxylase. This step is positively controlled by calcium and phosphate levels and negatively influenced by fibroblast growth factor (FGF)-23, which also influences the inactivation into [24,25(OH)2D3] by 24-hydroxylase. Calcitriol regulates calcium and phosphate in the body by increasing their release from bones (through increased osteoclast activity), improving absorption in the gut, and reducing loss in urine (increased reabsorption in the proximal renal tubule). Created in BioRender (https://BioRender.com/3cqhys3). Golino, M. (2025)

Automatic matches of the figure's words to Homo sapiens gene names (unchecked): DBP
